A schematic representation of the biosynthetic pathway of the main mandibular gland fatty acids in honey bee queens (omega-1 hydroxylation; purple) and queen right -workers (ω hydroxylation; green)
Reproductive parasitism by worker honey bees suppressed by queens through regulation of worker mandibular secretions. Fiona N. Mumoki, et al. Sci Rep. 2018;8:7701. PMC5967312, F1

A schematic representation of the biosynthetic pathway of the main mandibular gland fatty acids in honey bee queens (ω-1 hydroxylation; purple) and queen right -workers (ω hydroxylation; green). The oxidative reduction of 9-HDA to 9-ODA is catalysed by the enzyme alcohol dehydrogenase.
